A KEGG ortholog group

## Functional classification
* KEGG Orthology (KO) > Brite Hierarchies > Protein families: signaling and cellular processes > Secretion system
* Secretion system > Type VII secretion system > ESX secretion system protein

The ortholog described above: ESX secretion-associated protein EspA/E
KEGG ortholog K27098
Symbol: espA_E

## Genes in model organisms
* Mycobacterium tuberculosis H37Rv: espA, espE

## References
* Bitter W et al. Systematic genetic nomenclature for type VII secretion systems. PLoS Pathog 5:e1000507 (2009) doi:10.1371/journal.ppat.1000507
